Organism: Homo sapiens

Regulation collected from pathway and interaction resources:
- SRP54 (Signal recognition particle subunit SRP54) activates [this complex] [SIGNOR; PMID 8816452]

Intercellular roles and location: intracellular

Target: U2AF1+U2AF2
Identifier: complex of P26368_Q01081